Organism: Escherichia coli K-12 MG1655
Location: Cell inner membrane; Multi-pass membrane protein
General function: Involved in transporter activity
Specific function: Part of the binding-protein-dependent transport system for branched-chain amino acids. Probably responsible for the translocation of the substrates across the membrane

Reactions:
L-Leucine + Adenosine triphosphate + Water => L-Leucine + Adenosine diphosphate + Phosphate + Hydrogen ion + ADP
L-Valine + Adenosine triphosphate + Water => L-Valine + Adenosine diphosphate + Pyrophosphate + Hydrogen ion + ADP
L-Isoleucine + Adenosine triphosphate + Water => L-Isoleucine + Adenosine diphosphate + Phosphate + Hydrogen ion + ADP

Metabolites:
Adenosine triphosphate; ADP; Hydrogen ion; L-Alanine; L-Isoleucine; L-Leucine; L-Threonine; L-Valine; Phosphate; Water

Gene Ontology:
Component: cell part; membrane
Function: transporter activity
Process: establishment of localization; transport

References:
PMID 2195019, PMID 9278503, PMID 15919996, PMID 16738553, PMID 3009409, PMID 8041620

Protein: High-affinity branched-chain amino acid transport system permease protein livH (livH, b3457, UniProt P0AEX7); also called LIV-I protein H